CQD1 (SGD:S000006030)
Organism: Saccharomyces cerevisiae S288C
Type: Gene Ontology causal activity model

Other statements:
- CQD1 (located in mitochondrion) [high throughput direct assay: PMID 14576278]